# AKT1 (AKT serine/threonine kinase 1) (part 4 of 7)

Organism: Homo sapiens
Source: CollecTRI2
Regulator class: candidate transcription cofactor
Content: signed links from curated resources and from text mining of abstracts (ExTRI2); counts in brackets are statements of an increase or a decrease

Activated targets, continued:
- OTUD7B (OTU deubiquitinase 7B): ExTRI2; PMID 31572671
- OTX1: ExTRI2; PMID 36928361
- OXCT1: ExTRI2; PMID 27644987
- P2RX7: ExTRI2 (7 up, 0 down); PMID 26687764, 33169524, 36403102, 25983062
- P2RY1: ExTRI2; PMID 24687862
- P2RY12 (purinergic receptor P2Y12): ExTRI2 (2 up, 0 down); PMID 26175178, 35581507
- P2RY2: ExTRI2; PMID 35668193
- P4HA1: ExTRI2 (3 up, 0 down); PMID 30335670, 25712031
- P4HB: ExTRI2; PMID 23624876
- PACS2: ExTRI2 (2 up, 0 down); PMID 35865947, 19481529, 23852728
- PACSIN1: ExTRI2; PMID 21508686
- PAK1: ExTRI2 (26 up, 1 down); PMID 12522133, 33478987, 36586552, 8887545, 22595609, 12950086, 15800193, 23554696 and 35 more
- PAK2: ExTRI2 (6 up, 2 down); PMID 21098037, 27040307, 24843022, 33066011, 28216158, 15292195, 29297928, 18176785 and 5 more
- PAK3: ExTRI2; PMID 15800193, 27940202, 22238087
- PAK4: ExTRI2 (3 up, 0 down); PMID 28978098, 21325635, 27919028
- PAK5: ExTRI2 (2 up, 0 down); PMID 11756552, 11733543, 20564219, 24215894, 34087103, 23106939
- PALLD: ExTRI2 (2 up, 0 down); PMID 21050850, 20471940, 31752925, 21519185, 28072738, 31897132, 24769357
- PANX3: ExTRI2; PMID 31822768
- PAQR7 (progestin and adipoQ receptor family member 7): ExTRI2 (2 up, 0 down); PMID 30672437, 33930460
- PARK7: ExTRI2 (3 up, 0 down); PMID 30402839, 32417759, 21701815, 32088353
- PARP1: ExTRI2 (8 up, 4 down); PMID 35124372, 28677724, 31396050, 25638174, 35466883, 12481429, 26870339, 35419627 and 5 more
- PARP2: ExTRI2 (2 up, 0 down); PMID 29236322, 33253500, 30541899
- PAX2: ExTRI2 (2 up, 0 down); PMID 16885413, 17538188
- PAX8: ExTRI2 (2 up, 0 down); PMID 35473474, 30543897
- PBX1: ExTRI2 (3 up, 0 down); PMID 31885790, 32238574, 36361531
- PBXIP1 (PBX homeobox interacting protein 1): ExTRI2; PMID 22187427
- PCBP2: ExTRI2 (2 up, 0 down); PMID 38171451, 37662755
- PCNA: ExTRI2 (36 up, 5 down); PMID 20596657, 23328306, 19266163, 23298485, 36680686, 31118667, 14559232, 26938432 and 37 more
- PCP4: ExTRI2; PMID 31938214
- PCSK6 (proprotein convertase subtilisin/kexin type 6): ExTRI2; PMID 35576690
- PDCD1LG2: ExTRI2 (2 up, 0 down); PMID 35085258, 34563045, 20390427
- PDE3A: ExTRI2 (4 up, 0 down); PMID 17124499, 20352060, 17392505
- PDE3B: ExTRI2 (11 up, 0 down); PMID 29410630, 10454575, 30990811, 10779773, 31105056, 31519735, 26031333, 12453887 and 2 more
- PDE4D: ExTRI2; PMID 26335809
- PDGFB: ExTRI2 (2 up, 1 down); PMID 23633549, 27589564, 25613241
- PDGFD: ExTRI2 (4 up, 0 down); PMID 28170176, 22209699, 34395258
- PDGFRA (platelet derived growth factor receptor alpha): ExTRI2 (4 up, 0 down); PMID 33568640, 26138642, 32226509
- PDK1: ExTRI2 (16 up, 2 down); PMID 28345605, 19761830, 28689265, 33106477, 37990274, 30359271, 29516642, 18566335 and 21 more
- PDK2: ExTRI2 (2 up, 1 down); PMID 23130316, 29109438, 38202644, 36799154, 29845225, 12208782
- PDP1: ExTRI2 (2 up, 0 down); PMID 30100910
- PDPK1: ExTRI2 (8 up, 1 down); PMID 35323972, 21059917, 35209822, 26425689, 32184125, 35101458, 26378810, 32454849 and 3 more
- PDX1: ExTRI2 (16 up, 1 down); PMID 19833727, 19837876, 18376306, 18339306, 36592326, 35313683, 31001561, 32717270 and 12 more
- PDZK1: ExTRI2 (3 up, 0 down); PMID 29415757, 36052278
- PEA15: ExTRI2 (3 up, 1 down); PMID 12808093, 18948169, 19531639, 30569123, 22179576, 26470725, 18316372
- PFKFB2: ExTRI2 (5 up, 0 down); PMID 29221144, 23457334, 31274599, 37875162
- PFKFB3: ExTRI2 (16 up, 0 down); PMID 29435871, 28834297, 33106477, 27613609, 19645723, 28235572, 23674815, 32051533 and 4 more
- PFKFB4: ExTRI2 (5 up, 0 down); PMID 35917405, 25601028, 28235572, 33774025
- PFKM: ExTRI2 (6 up, 0 down); PMID 29038421, 33516882, 35626081, 27613609, 29677490
- PGAM1: ExTRI2 (2 up, 0 down); PMID 36400203, 29386088
- PGF: ExTRI2 (5 up, 6 down); PMID 29416013, 34381074, 33599733, 23872401, 20488538, 23042533, 24910901
- PGP: ExTRI2 (19 up, 4 down); PMID 17725107, 35047507, 26984633, 27486760, 32203206, 9209188, 35399709, 33581579 and 14 more
- PHB1: ExTRI2 (3 up, 0 down); PMID 18507042, 25628924, 32859869
- PHF6: ExTRI2; PMID 34108447
- PHKG1 (phosphorylase kinase catalytic subunit gamma 1): ExTRI2; PMID 35150045
- PHLDA2: ExTRI2 (2 up, 1 down); PMID 37414748, 31058093, 29861842
- PI3: ExTRI2; PMID 33771199
- PIEZO1: ExTRI2 (2 up, 0 down); PMID 38134572
- PIK3AP1: ExTRI2; PMID 28924214
- PIK3CA: ExTRI2 (9 up, 1 down); PMID 32378450, 24486107, 30108202, 24098737, 31115047, 27171498, 27417234, 20954287 and 14 more
- PIK3CB: ExTRI2 (4 up, 0 down); PMID 31642198, 23706742, 25249570, 12969991, 30442661
- PIK3R1: ExTRI2 (10 up, 4 down); PMID 19173293, 38200039, 19633102, 36646159, 37482261, 24098737, 26286747, 10356365 and 20 more
- PIK3R2: ExTRI2 (3 up, 1 down); PMID 36450891, 23238568, 35923840, 30912120, 37532218, 33098220, 36912344
- PIK3R3: ExTRI2 (3 up, 2 down); PMID 35852858, 30900311, 33436648, 30664174, 34649564, 29472543
- PIKFYVE (phosphoinositide kinase, FYVE-type zinc finger containing): ExTRI2 (3 up, 0 down); PMID 23735862, 20041238, 30445978
- PIM1: ExTRI2 (7 up, 2 down); PMID 27049278, 23899906, 22282239, 18037896, 12668877, 20107192, 33568357, 19711112 and 1 more
- PIM3: ExTRI2; PMID 22282239
- PINK1: ExTRI2 (4 up, 0 down); PMID 28580603, 29891871, 31755616
- PIP5K1A: ExTRI2; PMID 11431481, 35852640
- PIR: ExTRI2; PMID 29118270
- PKIB: ExTRI2; PMID 32187820
- PKM: ExTRI2 (15 up, 4 down); PMID 30428057, 29886375, 30755064, 28454440, 33856720, 27769315, 37622462, 36193432 and 16 more
- PLA2G1B: ExTRI2; PMID 35367217, 10386621
- PLA2G4A: ExTRI2 (12 up, 0 down); PMID 21702012, 22138395, 24441870, 15489890, 11756405, 20167866, 21678415, 10652241 and 2 more
- PLAGL2: ExTRI2; PMID 35565203, 33596983
- PLAT: ExTRI2 (2 up, 0 down); PMID 37842093, 25658447
- PLAU: ExTRI2 (31 up, 10 down); PMID 23661031, 21567400, 17013094, 23597113, 23645983, 21777670, 25345853, 17070899 and 27 more
- PLAUR: ExTRI2 (2 up, 0 down); PMID 27602956, 10406935, 22716951, 9635917
- PLCB2: ExTRI2; PMID 12657629, 26521046, 12176907, 12509427
- PLCG1: ExTRI2; PMID 26378810
- PLCG2: ExTRI2 (3 up, 0 down); PMID 18728011, 19394299, 19531496
- PLCL1: ExTRI2; PMID 22403074
- PLEC: ExTRI2; PMID 36072266
- PLIN2: ExTRI2 (2 up, 0 down); PMID 22426621, 22289388
- PLK1: ExTRI2 (13 up, 1 down); PMID 23832765, 36724556, 27220401, 30642632, 24369899, 23574721, 34675258, 37976368
- PLK3: ExTRI2; PMID 34204873
- PLOD2: ExTRI2 (4 up, 0 down); PMID 29072684, 30563531, 31005809, 31170987
- PLP1 (proteolipid protein 1): ExTRI2 (3 up, 0 down); PMID 25451297, 37817523
- PLVAP: ExTRI2 (3 up, 0 down); PMID 34079085, 30394679
- PM20D1: ExTRI2; PMID 37321077
- PODNL1: ExTRI2; PMID 33033506
- POFUT1: ExTRI2; PMID 25165882
- POLDIP2: ExTRI2; PMID 35140544
- POMC: ExTRI2 (4 up, 3 down); PMID 23701823, 31847355, 30865888, 37979657, 25573902, 23823479, 33877530, 20103739 and 1 more
- PON1: ExTRI2 (6 up, 0 down); PMID 23791833, 22419429
- PON3 (paraoxonase 3): ExTRI2; PMID 27923688
- POSTN (periostin): ExTRI2 (7 up, 0 down); PMID 34809697, 29342461, 29284199, 35252198, 19328625, 36785937, 16325820, 29754406
- POU2F1: ExTRI2; PMID 28489585, 25678401
- POU3F1: ExTRI2 (2 up, 0 down); PMID 28154340
- POU5F1 (POU class 5 homeobox 1): ExTRI2 (22 up, 2 down); PMID 26375799, 22272916, 27225481, 25965829, 31998243, 24361750, 31289326, 23539445 and 17 more
- PPARA: ExTRI2 (5 up, 5 down); PMID 32655764, 32953932, 24242046, 11956204, 29373533, 26722484, 35970312, 33894105 and 4 more
- PPARD: ExTRI2 (6 up, 0 down); PMID 18096720, 24610641, 15380519, 26722484, 21143191, 38044947, 22710759
- PPARG: ExTRI2 (37 up, 16 down); PMID 20638365, 26615875, 11717164, 34631216, 30195568, 29484120, 32612951, 32665986 and 49 more
- PPARGC1A: ExTRI2 (17 up, 10 down); PMID 19685570, 16203862, 24436050, 28721265, 25135709, 33542713, 28912098, 11956204 and 26 more
- PPARGC1B: ExTRI2 (3 up, 1 down); PMID 34184087, 32700766, 33755174
- PPFIA4 (PPFI scaffold protein A4): ExTRI2; PMID 36226248
- PPIA: ExTRI2; PMID 22846842, 26833980
- PPP1R15B: ExTRI2; PMID 27161320
- PPP1R1B: ExTRI2 (3 up, 0 down); PMID 17209049, 27590997
- PPP2CA: ExTRI2; PMID 25219467, 25107557, 22676255
- PPP2R2A: ExTRI2; PMID 21656127, 27531894
- PPP2R5A: ExTRI2; PMID 18957415
- PPP3CA: ExTRI2 (6 up, 2 down); PMID 25062088, 36776105, 26693911, 23623839, 22843790, 21393426
- PPRC1: ExTRI2; PMID 27789709
- PRAP1: ExTRI2 (5 up, 0 down); PMID 28104444, 14961570, 19097687, 29477471
- PRC1: ExTRI2; PMID 23437041
- PRDM1: ExTRI2 (5 up, 2 down); PMID 33931442, 27505147, 30612403, 34852224, 37338411, 30131810
- PRDM16 (PR/SET domain 16): ExTRI2; PMID 36227376
- PRDM2: ExTRI2; PMID 20557878
- PRDM4: ExTRI2; PMID 30158592
- PRDX1: ExTRI2; PMID 30213729
- PRDX4: ExTRI2; PMID 22158864
- PRDX5: ExTRI2; PMID 25413246, 22417554
- PRDX6: ExTRI2 (3 up, 1 down); PMID 25063093, 23624876, 30562740
- PREX1: ExTRI2 (2 up, 0 down); PMID 19305425, 38191532
- PREX2: ExTRI2 (2 up, 0 down); PMID 26998152, 27111337
- PRF1: ExTRI2; PMID 23639256
- PRKAR1A: ExTRI2; PMID 12621056
- PRKCA: ExTRI2; PMID 26492646, 37466160, 19372579
- PRKCB: ExTRI2; PMID 29442453, 26267321
- PRKCD: ExTRI2; PMID 17350960
- PRKCE: ExTRI2 (2 up, 0 down); PMID 27051967, 33745958, 37180885
- PRKCG: ExTRI2; PMID 18716283
- PRKCZ (protein kinase C zeta): ExTRI2 (2 up, 0 down); PMID 18701187, 17024099, 21618539, 21600875, 10873802
- PRKDC: ExTRI2 (8 up, 2 down); PMID 29156644, 27248324, 35563814, 24338765, 29285139, 19589609, 18644989, 23976954 and 3 more
- PRKG1: ExTRI2 (2 up, 0 down); PMID 17311300, 14755541
- PRL: ExTRI2 (12 up, 2 down); PMID 11751586, 16935846, 31582906, 32753644, 33047116, 27696687, 22354782, 11751585 and 6 more
- PRLR: ExTRI2 (3 up, 0 down); PMID 29671937, 23028142, 20849614
- PRM1 (protamine 1): ExTRI2; PMID 36593375
- PRMT5 (protein arginine methyltransferase 5): ExTRI2; PMID 31123343, 28031468
- PRNP: ExTRI2 (5 up, 1 down); PMID 23967259, 28004805, 32547319, 28587338, 28123476, 16520000
- PROM1: ExTRI2 (7 up, 5 down); PMID 29344142, 35115900, 28160553, 34464674, 17928113, 26256949, 26399781, 37083591 and 5 more
- PROX1: ExTRI2 (2 up, 1 down); PMID 36705056, 27203545
- PRPH: ExTRI2 (2 up, 0 down); PMID 19504044, 17569669
- PRRT2: ExTRI2; PMID 28051998
- PRRX1: ExTRI2; PMID 28737764
- PRRX2: ExTRI2; PMID 25037225
- PSCA (prostate stem cell antigen): ExTRI2 (3 up, 0 down); PMID 16949054
- PSMA6: ExTRI2; PMID 26833585
- PSMD10: ExTRI2 (2 up, 0 down); PMID 26015398, 26364616
- PSMD4: ExTRI2; PMID 29899863
- PTAFR: ExTRI2; PMID 25639872
- PTBP1: ExTRI2; PMID 30165730
- PTBP3: ExTRI2; PMID 37633911
- PTGER4: ExTRI2 (3 up, 0 down); PMID 26689593, 16061473
- PTGES: ExTRI2; PMID 36598592
- PTGES3: ExTRI2; PMID 28298439
- PTGR1: ExTRI2 (2 up, 0 down); PMID 21687936
- PTGS1: ExTRI2 (3 up, 0 down); PMID 20392831, 28684424, 16510568
- PTGS2: ExTRI2 (214 up, 25 down); PMID 15980035, 11389054, 30877761, 38069015, 22390933, 16044407, 18192694, 22353212 and 179 more
- PTH1R: ExTRI2 (2 up, 0 down); PMID 34521010, 37612710
- PTHLH: ExTRI2 (2 up, 0 down); PMID 15609321, 27040945, 31632198
- PTK2: ExTRI2 (14 up, 1 down); PMID 22023045, 21209368, 19956390, 23212450, 33151304, 26998095, 36284748, 20162351 and 14 more
- PTK2B: ExTRI2 (8 up, 0 down); PMID 9497382, 11358816, 15192111, 19006485, 9648821, 15735908, 36083487, 25271362 and 8 more
- PTPN11: ExTRI2 (4 up, 0 down); PMID 22325465, 28423588, 26460262, 29483824, 28911943, 29110225
- PTPN2: ExTRI2; PMID 30697269
- PTPRC: ExTRI2; PMID 30548344, 28600288
- PTX3: ExTRI2 (8 up, 0 down); PMID 33617838, 28489600, 25797258, 33503887, 23573312, 28223411, 30628067, 34897684 and 1 more
- PVR: ExTRI2 (2 up, 1 down); PMID 34353426, 37516256
- PXN: ExTRI2 (7 up, 2 down); PMID 29924724, 15047866, 25873394, 20395438, 21757638, 33422779, 20230795
- PYGO2: ExTRI2; PMID 26170450
- RAB11A: ExTRI2 (2 up, 0 down); PMID 17158030, 37268020
- RAB11FIP2: ExTRI2; PMID 33614606
- RAB25: ExTRI2; PMID 25405658
- RAB27A: ExTRI2; PMID 37805922
- RAB5A: ExTRI2; PMID 29743547
- RAB6A: ExTRI2; PMID 22525268
- RAB7A: ExTRI2; PMID 21248257, 31949885
- RAB7B: ExTRI2; PMID 32591494, 21248257
- RAB8A: ExTRI2 (2 up, 0 down); PMID 35762224, 28602209
- RAC1: ExTRI2 (37 up, 8 down); PMID 23499910, 33093643, 19107873, 26631033, 32568828, 31410018, 28666462, 21964561 and 36 more
- RAC2: ExTRI2 (2 up, 0 down); PMID 21964561, 26275051, 14675773, 16472645
- RACGAP1: ExTRI2; PMID 24019536, 35958019, 38172354
- RACK1: ExTRI2 (2 up, 0 down); PMID 23905995, 22956732, 33311444
- RAD21: ExTRI2; PMID 34191246
- RAD51: ExTRI2 (13 up, 1 down); PMID 28573382, 34627777, 19671683, 34935059, 20855443, 34977076, 26921637, 22399496 and 4 more
- RAD51AP1: ExTRI2; PMID 37962862
- RALA: ExTRI2 (5 up, 0 down); PMID 17052213, 21148297, 23386617, 24768767
- RALGAPA1: ExTRI2; PMID 24768767
- RAMP3: ExTRI2; PMID 16478789
- RAN (RAN, member RAS oncogene family): ExTRI2 (3 up, 0 down); PMID 15048882, 33234696, 36834476
- RAP1A: ExTRI2; PMID 26740009, 31865146
- RAP1GDS1: ExTRI2 (5 up, 0 down); PMID 26598509
- RAPGEF3: ExTRI2; PMID 23845590
- RAPH1: ExTRI2; PMID 34152388
- RARG: ExTRI2; PMID 31740618
- RB1: ExTRI2 (5 up, 3 down); PMID 26996671, 25907958, 18353414, 25377796, 16775839, 36717865, 27267120, 24064688 and 1 more
- RBL2: ExTRI2 (2 up, 0 down); PMID 34638509, 29606701, 30652113, 19784964
- RBP2: ExTRI2; PMID 25015565
- RCC1: ExTRI2; PMID 34356619
- RDX: ExTRI2; PMID 29416050
- REG1B: ExTRI2 (2 up, 0 down); PMID 27524110
- REL: ExTRI2; PMID 18037997
- RELA: ExTRI2 (14 up, 4 down); PMID 19067848, 29193730, 17595324, 26880304, 30049511, 27989877, 31262971, 35199885 and 13 more
- REN: ExTRI2; PMID 16478789
- RETNLB: ExTRI2 (2 up, 0 down); PMID 18832447, 30348950
- REXO1 (RNA exonuclease 1 homolog): ExTRI2 (4 up, 0 down); PMID 27883224, 18583539, 26923603
- RGCC: ExTRI2 (8 up, 0 down); PMID 25230890, 35664796, 32325539, 21850539, 31156630
- RGS1: ExTRI2; PMID 25897806
- RHEB: ExTRI2 (3 up, 1 down); PMID 14668532, 20169078, 15809346, 16636147, 25056877, 15116068
- RHOA: ExTRI2 (18 up, 4 down); PMID 19693014, 17533372, 28289332, 18458160, 26631033, 37814675, 22070397, 36695419 and 21 more
- RHOG: ExTRI2 (2 up, 0 down); PMID 31793126, 12376551
- RHOXF1: ExTRI2; PMID 17297472
- RICTOR: ExTRI2 (5 up, 3 down); PMID 25162417, 29059166, 38186315, 32191537, 25897075, 30637733, 22391157, 32104237 and 6 more
- RIOK1: ExTRI2; PMID 23459592
- RIOK2: ExTRI2; PMID 23459592
- RIPK1: ExTRI2; PMID 19407827, 15369772
- RIPK3: ExTRI2 (2 up, 0 down); PMID 20042608
- RNASE7: ExTRI2 (2 up, 0 down); PMID 27401534
- RNASET2: ExTRI2; PMID 34299186
- RNF113A: ExTRI2; PMID 37164050
- RNF123: ExTRI2; PMID 34298892
- RNF126: ExTRI2; PMID 36563124, 32147403
- RNF146: ExTRI2 (3 up, 0 down); PMID 33443209
- RNF213: ExTRI2; PMID 26278786
- RNF44: ExTRI2; PMID 29094484
- ROBO1: ExTRI2; PMID 21686327
- ROCK1: ExTRI2 (3 up, 2 down); PMID 19564418, 14567792, 24338057, 17245434, 28123850
- RPS16: ExTRI2 (2 up, 0 down); PMID 36261513
- RPS19: ExTRI2; PMID 29976410
- RPS4X: ExTRI2; PMID 26411260, 11130076
- RPS6: ExTRI2 (13 up, 1 down); PMID 31123744, 19906641, 23760490, 15504741, 16645590, 29723246, 35596155, 24043497 and 22 more
- RPS6KA1 (ribosomal protein S6 kinase A1): ExTRI2 (2 up, 0 down); PMID 23535839, 31345665, 14701854
- RPS6KB1: ExTRI2 (112 up, 16 down); PMID 23843462, 11162248, 15790591, 18025810, 24280934, 19815051, 12511591, 24366874 and 183 more
- RPS6KB2 (ribosomal protein S6 kinase B2): ExTRI2 (3 up, 1 down); PMID 10490848, 18048359, 22832227, 11108711
- RPTOR: ExTRI2 (2 up, 0 down); PMID 27006450, 17301289
- RRAGA: ExTRI2; PMID 34395258
- RRAGD: ExTRI2; PMID 36305267
- RRM2: ExTRI2 (3 up, 2 down); PMID 33509941, 22403396, 24362250, 35248107, 37033615, 28431975, 32053082
- RRP9: ExTRI2; PMID 36434608
- RSAD2: ExTRI2 (2 up, 0 down); PMID 36227691, 36519538
- RUNX2 (RUNX family transcription factor 2): ExTRI2 (37 up, 6 down); PMID 24961731, 28681940, 23206708, 18378684, 32534036, 25378413, 31284378, 28657691 and 34 more
- S100A1: ExTRI2; PMID 31885098
- S100A10: ExTRI2; PMID 37244460
- S100A4: ExTRI2 (6 up, 3 down); PMID 29383839, 35805957, 19808905, 35214097, 22740693, 12517790
- S100A7: ExTRI2; PMID 26225121
- S100A8: ExTRI2; PMID 30041677
- S1PR1: ExTRI2 (6 up, 1 down); PMID 11583630, 19286607, 38215051, 34623920, 36410428, 16963454
- S1PR2: ExTRI2; PMID 36631680
- S1PR3: ExTRI2; PMID 34992498
- SACK1A: ExTRI2; PMID 33344485, 31901550
- SACK1B: ExTRI2; PMID 23676467
- SACK1G: ExTRI2; PMID 34144502
- SAT1: ExTRI2; PMID 28157137
- SCARA3: ExTRI2; PMID 35578316
- SCARB1: ExTRI2 (7 up, 8 down); PMID 15345670, 20156043, 30220284, 32333783, 30278109, 17404186, 11585816, 22503545 and 3 more
- SCD: ExTRI2 (7 up, 2 down); PMID 16207839, 35046108, 24069385, 36889082, 32481546, 28604762, 31237701, 34311471 and 2 more
- SCG2: ExTRI2; PMID 18549351
- SCN10A: ExTRI2 (4 up, 0 down); PMID 23642408
- SCN5A: ExTRI2; PMID 25781322, 23393573
- SCN9A: ExTRI2 (4 up, 0 down); PMID 23642408
- SCNN1A: ExTRI2 (3 up, 0 down); PMID 33713776, 27053687
- SCNN1G: ExTRI2 (11 up, 2 down); PMID 21220922, 26302186, 35271545, 22458687, 35563590, 24760523, 17715136
- SCYL1: ExTRI2; PMID 24769208, 21508686
- SELP: ExTRI2 (3 up, 2 down); PMID 17883592, 23949281, 24945938, 30972780
- SEMA4D: ExTRI2 (2 up, 0 down); PMID 24886166, 33957921
- SERPINB2: ExTRI2 (3 up, 0 down); PMID 37075800, 25960827
- SERPINB4: ExTRI2; PMID 17549365
- SERPINE1: ExTRI2 (17 up, 7 down); PMID 17172275, 20061390, 17671970, 12745435, 15569940, 17070899, 25106729, 8663331 and 13 more
- SERPINF1: ExTRI2; PMID 25550789
- SESN2: ExTRI2; PMID 23238567
- SETD1A: ExTRI2; PMID 36475064
- SFRP2: ExTRI2 (2 up, 0 down); PMID 25452142, 17251350
- SFTPB: ExTRI2; PMID 16166744
- SFTPD: ExTRI2; PMID 19010548
- SGK1: ExTRI2 (6 up, 5 down); PMID 16484615, 37061192, 30943409, 27825168, 34741867, 22911820, 23581296, 23725458 and 1 more
- SGO1: ExTRI2 (2 up, 0 down); PMID 31911855
- SH2B1: ExTRI2; PMID 32222636
- SH2B2: ExTRI2 (2 up, 0 down); PMID 16141217
- SH2B3: ExTRI2 (2 up, 0 down); PMID 16784840
- SHH: ExTRI2 (5 up, 1 down); PMID 18022723, 22995914, 26522350, 36386224, 16799564, 19244133
- SHKBP1: ExTRI2; PMID 31138318
- SHMT2: ExTRI2; PMID 35249365, 30964837
- SIGIRR (single Ig and TIR domain containing): ExTRI2; PMID 25620736
- SIRT1: ExTRI2 (37 up, 6 down); PMID 20193759, 21243487, 20705918, 20814244, 31210330, 26923291, 32151067, 26499802 and 30 more
- SIRT2: ExTRI2; PMID 24322591
- SIRT3: ExTRI2 (3 up, 1 down); PMID 31025320, 33241954, 30075199, 37930585, 30502093, 34630670, 36330913, 34942973
- SIX1: ExTRI2 (3 up, 0 down); PMID 36261513, 32196573, 36286470, 35291564
- SKP2: ExTRI2 (28 up, 3 down); PMID 19329185, 20954073, 16425184, 23792459, 26190111, 32606967, 17975737, 27222231 and 33 more
- SLC12A1: ExTRI2; PMID 19033447
- SLC12A3: ExTRI2 (4 up, 0 down); PMID 26491696, 23303355, 22949526
- SLC12A4: ExTRI2 (2 up, 0 down); PMID 19317253
- SLC13A2: ExTRI2 (2 up, 1 down); PMID 30025103, 21603133
- SLC15A1: ExTRI2 (3 up, 0 down); PMID 25377315, 35224107
- SLC16A1: ExTRI2; PMID 30189359, 28689265
- SLC16A3 (solute carrier family 16 member 3): ExTRI2; PMID 26208479, 25965974
- SLC16A7 (solute carrier family 16 member 7): ExTRI2; PMID 18093179, 19794395
- SLC18A2: ExTRI2; PMID 24316448
- SLC1A1: ExTRI2 (4 up, 0 down); PMID 16182322, 31396052, 23507328
- SLC1A2: ExTRI2 (34 up, 0 down); PMID 16573655, 24108520, 31004734, 20152809, 21646048, 38159655, 37336418, 33859781 and 13 more
- SLC1A3: ExTRI2 (9 up, 0 down); PMID 28812276, 21165549, 36416239, 33145952, 28906039, 29315585
- SLC1A5: ExTRI2 (2 up, 1 down); PMID 34075790, 33162818
- SLC20A1: ExTRI2; PMID 35172146
- SLC22A17: ExTRI2; PMID 33859753
- SLC22A5: ExTRI2 (2 up, 0 down); PMID 37187422
- SLC22A8: ExTRI2; PMID 24801871
- SLC24A2 (solute carrier family 24 member 2): ExTRI2; PMID 35806133
- SLC25A19: ExTRI2; PMID 36428630
- SLC25A6: ExTRI2; PMID 16930576
- SLC26A3 (solute carrier family 26 member 3): ExTRI2 (2 up, 0 down); PMID 22159277
- SLC27A4: ExTRI2; PMID 32212202
- SLC2A1: ExTRI2, SIGNOR (64 up, 7 down); PMID 8940145, 10400647, 36520801, 17141276, 25492937, 34516556, 35714947, 23265586 and 60 more
- SLC2A2: ExTRI2 (6 up, 2 down); PMID 31447779, 27417257, 31735337, 38000279, 27568038, 29051733, 37817130, 31228040 and 1 more
- SLC2A3: ExTRI2 (4 up, 0 down); PMID 26240989, 37622462, 34857022, 21307237
- SLC2A4: ExTRI2 (62 up, 3 down); PMID 20164156, 26025205, 11457753, 11311245, 33061888, 34281282, 32653611, 36933777 and 74 more
- SLC2A5: ExTRI2 (2 up, 0 down); PMID 32649737, 15691865
- SLC2A9: ExTRI2; PMID 36525382
- SLC34A1: ExTRI2; PMID 20236253
- SLC38A2: ExTRI2; PMID 32724594
- SLC39A7: ExTRI2; PMID 30206294, 32109290
- SLC3A2: ExTRI2 (2 up, 1 down); PMID 35567291, 19841181, 28825722, 31053148, 28350098
- SLC4A7 (solute carrier family 4 member 7): ExTRI2 (2 up, 0 down); PMID 24088818
- SLC5A1: ExTRI2; PMID 34006822, 20164156
- SLC6A3 (solute carrier family 6 member 3): ExTRI2 (4 up, 0 down); PMID 22778840, 26295793, 29698491, 15795321, 21969871
- SLC6A8: ExTRI2; PMID 27941337
- SLC7A11: ExTRI2 (8 up, 1 down); PMID 27129162, 36439690, 37210723, 37185889, 31396052, 36856826, 37008632
- SLC7A5: ExTRI2 (2 up, 0 down); PMID 36505791, 26657242, 31396052
- SLC8A1 (solute carrier family 8 member A1): ExTRI2 (4 up, 2 down); PMID 24632945, 23224883, 18079274, 27186265
- SLC8A3 (solute carrier family 8 member A3): ExTRI2 (7 up, 0 down); PMID 29763795, 24632945, 20628398, 33516933, 18079274, 23224883, 30829960
- SLC9A1: ExTRI2 (11 up, 5 down); PMID 32496418, 19622752, 18757828, 27629415, 25240639, 25784857, 32246993, 27302366 and 5 more
- SLC9A3: ExTRI2 (4 up, 0 down); PMID 36430934, 20977906, 24398676, 19338654
- SLCO2A1: ExTRI2; PMID 26464663
- SLFN11: ExTRI2 (2 up, 0 down); PMID 34693224, 38206539
- SLIT2: ExTRI2; PMID 21686327
- SLTM: ExTRI2 (3 up, 1 down); PMID 22809628, 30021600, 36229759, 34435890, 30386383
- SMAD1: ExTRI2; PMID 27145365
- SMAD2: ExTRI2 (3 up, 0 down); PMID 35865947, 27856280, 38077444, 31088527
- SMAD5: ExTRI2 (2 up, 0 down); PMID 32918760
- SMAD7: ExTRI2 (3 up, 1 down); PMID 19875456, 28652077, 25885904, 29886060
- SMN1: ExTRI2 (4 up, 0 down); PMID 20739549, 23467345, 37019880, 33845129
- SMOC2 (SPARC related modular calcium binding 2): ExTRI2; PMID 32355542
- SMURF1: ExTRI2 (2 up, 0 down); PMID 30631050, 23995790, 27036023
- SMYD3: ExTRI2; PMID 32007952
- SNAI1: ExTRI2 (115 up, 11 down); PMID 32456793, 19243631, 17563753, 24341702, 29193730, 23348697, 19269083, 27748912 and 127 more
- SNAI2: ExTRI2 (50 up, 7 down); PMID 24469056, 32331534, 27302072, 25635866, 28718842, 22421998, 36003306, 23566666 and 50 more
- SNAP23: ExTRI2; PMID 37086961
- SNCA (synuclein alpha): ExTRI2 (5 up, 1 down); PMID 34520759, 38094157, 36048341, 21782946, 37937323
- SNCG: ExTRI2 (3 up, 1 down); PMID 23729330, 32669976, 34221232
- SNED1 (sushi, nidogen and EGF like domains 1): ExTRI2; PMID 19213832
- SOAT1: ExTRI2 (2 up, 0 down); PMID 25533470, 34670102
- SOCS3 (suppressor of cytokine signaling 3): ExTRI2 (6 up, 1 down); PMID 22685291, 36930690, 25035930, 24796847, 24963636
- SOCS5: ExTRI2; PMID 31473323
- SOD1: ExTRI2 (7 up, 2 down); PMID 15317858, 33513620, 22299584, 31275989, 31882813, 22510373, 23184650, 36977011
- SOD2: ExTRI2 (20 up, 23 down); PMID 19424579, 34631216, 28243746, 27470586, 26535076, 24068327, 24576401, 22758933 and 33 more
- SOD3: ExTRI2 (2 up, 0 down); PMID 25478604, 30213729
- SORT1: ExTRI2 (3 up, 0 down); PMID 28844948, 25805502
- SOX10: ExTRI2 (7 up, 1 down); PMID 31324602, 33985544, 34385359, 37484916, 34039376, 30377664
- SOX12: ExTRI2 (2 up, 0 down); PMID 33194042, 30922917
- SOX17: ExTRI2; PMID 28091527
- SOX2: ExTRI2 (55 up, 8 down); PMID 27225481, 21028992, 25986942, 30894683, 36741914, 24746758, 22469032, 26498353 and 42 more
- SOX9: ExTRI2 (11 up, 0 down); PMID 28332126, 36369902, 33985544, 19762915, 19711351, 25135253, 35450413, 26571160 and 3 more
- SP7: ExTRI2 (11 up, 2 down); PMID 28657691, 31284378, 20872216, 21777568, 26390889, 30996361, 38020931, 36484410 and 2 more
- SPACA6: ExTRI2 (2 up, 0 down); PMID 19699171, 28209713
- SPAG6: ExTRI2; PMID 30835546
